Possible Homo sapiens genes, matched automatically to the figure's text: CGAS, G3BP1, ZYG11B, PCBP2, TREX1, IRF3, TBK1, IRF7, SIRT1

Caption: Molecular mechanisms of phase separation in cGAS-STING-mediated innate immune responses. a Upon sensing double-stranded DNA (dsDNA) from various sources such as mitochondrial DNA (mtDNA), cytosolic DNA, or foreign DNA, cyclic GMP-AMP synthase (cGAS) becomes activated. Activated cGAS produces cyclic GMP-AMP (cGAMP), which then binds to the stimulator of interferon genes (STING) located on the Golgi apparatus. This binding initiates the recruitment of TBK1 and leads to the phosphorylation and activation of IRF3. Phosphorylated IRF3 translocates to the nucleus to induce the expression of Type I interferon. Various factors, including RNA-binding proteins (e.g., G3BP1), oleic acid, Spermine, and proteins such as PCBP2, BAF, and TREX1, can influence the phase separation of cGAS and STING. STING condensates and NF2 mutation-mediated condensates operate to suppress the innate immune response. b The Kaposi’s sarcoma-associated herpesvirus (KSHV) tegument protein ORF52/VP22 competitively binds to DNA alongside cGAS, forming phase-separated condensates that evade immune detection by preventing cGAS-DNA condensate formation. During SARS-CoV-2 infection, stimulated mitochondria release mitochondrial DNA sensed by cGAS. However, the SARS-CoV-2 nucleocapsid protein sequesters cGAS, forming phase separation with G3BP1 and DNA, thereby inhibiting innate immune signaling activation. c Upon infection with DNA/RNA viruses, cGAS-DNA phase separation activates the cGAS-STING pathway, leading to IRF3/IRF7 activation. SIRT1 deacetylates the IRF3/IRF7 dimer to further promote innate immune signaling
Paper: Emerging regulatory mechanisms and functions of biomolecular condensates: implications for therapeutic targets. Soyoung Jeon, et al. Signal Transduct Target Ther. 2025;10(NA). PMC11701242, F5
Pathway figure: Molecular mechanisms of phase separation in cGAS-STING-mediated innate immune responses
